Type: fusion protein
Organism: Homo sapiens

Curated causal relations that act on it:
RXRA (Retinoic acid receptor RXR-alpha) up-regulates the activity of [this fusion protein] by binding.
  Evidence (PMID 17613434; Mus musculus): RXR Binding Increases the DNA-Binding Affinity of PML/RARA. Here, we demonstrate that the presence of the RARA heterodimeric partner RXR in the PML/RARA complex is required for leukemogenesis in transgenic mice. RXR greatly facilitates the binding of PML/RARA to DNA, but titration of RXR by PML/RARA could also contribute to transformation.

all-trans-retinoic acid (small molecule) destabilizes [this fusion protein] by chemical inhibition.
  Evidence (PMID 19029980; Homo sapiens): Retinoic acid and arsenic synergize to clear LICs through cooperative PML-RARA degradation, this combination does not enhance differentiation.

diarsenic trioxide (chemical) destabilizes [this fusion protein] by chemical inhibition.
  Evidence (PMID 24344243; Homo sapiens): ATO was shown to degrade PML-RARa via its PML moiety further reinforcing the idea that APL is addicted to the PML-RARa oncoprotein

Regulated entity: PML-RARalpha
Identifier: SIGNOR-FP2